SLC30A3 (Homo sapiens): relations recorded in Comparative Toxicogenomics Database
Pathway Commons computed the links between genes from records about chemicals. Many just mean that two genes share a chemical or a treatment in the cited papers.

SLC30A3 changes the state of A1BG [PMID 17349999, 23896426]; A2M [PMID 17349999, 23896426]; ADRB2 [PMID 11752207, 16567806, 17349999]; AGT [PMID 17349999, 23896426]; AHSG [PMID 17349999, 23896426]; ALB [PMID 17034863, 17349999, 23896426]; ALDOA [PMID 14534351, 17349999]; ALG2 [PMID 17349999, 18997320]; AMBP [PMID 17349999, 23896426]; APCS [PMID 17349999, 23896426]; APLP1 [PMID 17349999, 24855651]; APLP2 [PMID 17349999, 24855651]; APOA1 [PMID 17349999, 23896426]; APOA2 [PMID 17349999, 23896426]; APOA4 [PMID 17349999, 23896426]; APOB [PMID 17349999, 23896426]; APOE [PMID 17349999, 23896426]; APOL1 [PMID 17349999, 23896426]; APP [PMID 15699049, 16266835, 16325427, 16404590, 16648635, 16674922 and 4 more]; ARNT [PMID 11739637, 17349999]; ASPA [PMID 17027983, 17194761, 17349999]; ATXN3 [PMID 17300980, 17349999]; BDKRB1 [PMID 11880373, 17349999]; BID [PMID 16606632, 17349999]; C1QB [PMID 17349999, 23896426].
SLC30A3 changes the state of C1QC [PMID 17349999, 23896426]; C1R [PMID 17349999, 23896426]; C1S [PMID 17349999, 23896426]; C3 [PMID 17349999, 23896426]; C4B [PMID 17349999, 23896426]; C4BPA [PMID 17349999, 23896426]; C4BPB [PMID 17349999, 23896426]; C5 [PMID 17349999, 23896426]; C6 [PMID 17349999, 23896426]; C8A [PMID 17349999, 23896426]; C8B [PMID 17349999, 23896426]; C8G [PMID 17349999, 23896426]; CASP3 [PMID 16472982, 16799065, 17349999, 19887557, 29115570]; CASP9 [PMID 17349999, 29115570]; CCS [PMID 15736924, 17349999]; CDH1 [PMID 16844947, 17349999]; CFB [PMID 17349999, 23896426]; CFH [PMID 17349999, 23896426]; CFI [PMID 17349999, 23896426]; CLU [PMID 17349999, 23896426]; CP [PMID 17349999, 23896426]; CPN1 [PMID 17349999, 23896426]; CPN2 [PMID 17349999, 23896426]; CSNK2A1 [PMID 17349999, 22317921]; CTNNB1 [PMID 16844947, 17349999].
SLC30A3 changes the state of CXCL8 [PMID 16606632, 17349999, 30635848]; DCD [PMID 17349999, 23896426]; DSP [PMID 17349999, 23896426]; EEF1A1 [PMID 14534351, 17349999]; ENO1 [PMID 14534351, 17349999]; ESR1 [PMID 14640689, 17349999]; F12 [PMID 17349999, 23896426]; F13B [PMID 17349999, 23896426]; F2 [PMID 17349999, 23896426]; FCN3 [PMID 17349999, 23896426]; FGA [PMID 17349999, 23896426]; FN1 [PMID 17349999, 23896426]; GAPDH [PMID 14534351, 17349999]; GCLC [PMID 17349999]; GH1 [PMID 12915731, 17349999]; GLRA1 [PMID 16842826, 17349999]; GSN [PMID 17349999, 23896426]; HBA1 [PMID 17349999, 23896426]; HBA2 [PMID 17349999, 23896426]; HBB [PMID 17349999, 23896426]; HBEGF [PMID 12972402, 17349999]; HDAC1 [PMID 16439135, 17349999]; HDAC4 [PMID 16439135, 17349999]; HDAC8 [PMID 16681389, 17349999]; HIF1A [PMID 11739637, 17349999].
SLC30A3 changes the state of HMOX1 [PMID 17244614, 17349999]; HP [PMID 17349999, 23896426]; HPR [PMID 17349999, 23896426]; HPX [PMID 17349999, 23896426]; HRG [PMID 17349999, 23896426]; HRNR [PMID 17349999, 23896426]; HSF1 [PMID 16460681, 17244614, 17349999]; HSPA1A [PMID 16460681, 17244614, 17349999]; ICAM1 [PMID 16606632, 17349999]; IFNG [PMID 17150331, 17349999]; IGF1 [PMID 9648927, 17349999]; IGF1R [PMID 9648927, 17349999]; IGF2 [PMID 9648927, 17349999]; IGFALS [PMID 17349999, 23896426]; IGH [PMID 17349999, 23896426]; IGHA1 [PMID 17349999, 23896426]; IGHG1 [PMID 17349999, 23896426]; IGHG4 [PMID 17349999, 23896426]; IGHM [PMID 17349999, 23896426]; IGK [PMID 17349999, 23896426]; IGKV1-17 [PMID 17349999, 23896426]; IGKV3-20 [PMID 17349999, 23896426]; IGKV3D-15 [PMID 17349999, 23896426]; IGL [PMID 17349999, 23896426]; IGLV3-21 [PMID 17349999, 23896426].
SLC30A3 changes the state of IKBKB [PMID 17029595, 17349999]; IL10 [PMID 17150331, 17349999]; IL1B [PMID 2107032, 8980878, 9368606, 17349999]; IL3 [PMID 1530641, 17349999]; IL6 [PMID 16606632, 17349999]; IL6ST [PMID 16606632, 17349999]; INS [PMID 16362452, 16969698, 17349999]; ITIH1 [PMID 17349999, 23896426]; ITIH2 [PMID 17349999, 23896426]; ITIH3 [PMID 17349999, 23896426]; ITIH4 [PMID 17349999, 23896426]; JCHAIN [PMID 17349999, 23896426]; JUP [PMID 17349999, 23896426]; KLK3 [PMID 17253189, 17349999]; KLKB1 [PMID 17349999, 23896426]; KNG1 [PMID 17349999, 23896426]; KRT1 [PMID 17349999, 23896426]; KRT10 [PMID 17349999, 23896426]; KRT14 [PMID 17349999, 23896426]; KRT16 [PMID 17349999, 23896426]; KRT2 [PMID 17349999, 23896426]; KRT5 [PMID 17349999, 23896426]; KRT6A [PMID 17349999, 23896426]; KRT9 [PMID 17349999, 23896426]; LATS1 [PMID 17349999, 35027733].
SLC30A3 changes the state of LATS2 [PMID 17349999, 35027733]; LBP [PMID 17349999, 23896426]; MDM2 [PMID 16965791, 17349999]; MDM4 [PMID 16965791, 17349999]; MGMT [PMID 12549918, 12974631, 17349999]; MID1 [PMID 16529770, 17349999]; MMP3 [PMID 12972402, 17349999]; MMP9 [PMID 16606632, 17137715, 17349999]; MT1A [PMID 10548558, 17349999, 20329713, 22242602]; MT2A [PMID 1459136, 11087412, 15698955, 16460681, 17224279, 17349999 and 1 more]; MT3 [PMID 11087412, 11994011, 12081484, 12220637, 12405537, 12911326 and 8 more]; MTF1 [PMID 1459136, 16460681, 17349999, 21883094]; NFKBIA [PMID 17029595, 17349999]; NME1 [PMID 14534351, 17349999]; ORM2 [PMID 17349999, 23896426]; P4HB [PMID 14534351, 17349999]; PARP1 [PMID 15966574, 16472982, 16799065, 17349999, 23377617, 24275069 and 5 more]; PDIA3 [PMID 14534351, 17349999]; PGLYRP2 [PMID 14506276, 17349999, 23896426]; PLG [PMID 17349999, 23896426]; PON1 [PMID 17349999, 23896426]; PRDX1 [PMID 14534351, 17349999]; PRLR [PMID 12915731, 17349999]; PSPH [PMID 14534351, 17349999]; PTK2 [PMID 12107073, 15966574, 17349999, 22523284, 23377617, 27488460 and 1 more].
SLC30A3 changes the state of PZP [PMID 17349999, 23896426]; S100A2 [PMID 17050004, 17239974, 17349999]; S100A7 [PMID 17349999, 23896426]; S100A8 [PMID 17050004, 17349999]; S100A9 [PMID 17050004, 17349999]; SELENOP [PMID 17349999, 23896426]; SEMG1 [PMID 16582407, 17349999]; SEMG2 [PMID 17253189, 17349999]; SERPINA1 [PMID 17349999, 23896426]; SERPINA3 [PMID 17349999, 23896426]; SERPINA4 [PMID 17349999, 23896426]; SERPINA5 [PMID 17253189, 17349999]; SERPINA6 [PMID 17349999, 23896426]; SERPIND1 [PMID 17349999, 23896426]; SHBG [PMID 17349999, 23896426]; SIVA1 [PMID 16683188, 17349999]; SLC15A1 [PMID 17349999, 21712612]; SLC39A7 [PMID 17349999, 22317921]; SLC5A1 [PMID 17349999, 20073493]; SOD1 [PMID 16583143, 17349999, 17888947, 19325915, 26694608]; SP1 [PMID 17349999, 20073493]; TF [PMID 17034863, 17349999, 23896426]; TNF [PMID 2107032, 8980878, 17349999, 22171008]; TNFAIP3 [PMID 17349999, 21035309]; TP53 [PMID 16768444, 16909841, 17327663, 17349999].
SLC30A3 changes the state of TP73 [PMID 17170001, 17349999]; TPI1 [PMID 14534351, 17349999]; TRAF1 [PMID 17349999, 21035309]; TTR [PMID 17349999, 17630783, 23896426]; TUFM [PMID 14534351, 17349999]; VEGFA [PMID 16606632, 17349999]; VTN [PMID 17349999, 23896426]; XPA [PMID 10783332, 15265038, 17349999, 17512921, 28552776].
SLC30A3 controls production of Zinc deficiency [PMID 17349999].
SLC30A3 is affected by (+)-catechin [PMID 24763279]; 17beta-hydroxy-17-methylestra-4,9,11-trien-3-one [PMID 14662799]; Arsenic [PMID 25304211]; CGP 52608 [PMID 28238834]; Vanadium [PMID 19000753]; Zinc deficiency [PMID 19071009, 22427991]; aldehyde [PMID 25014914]; atrazine [PMID 22378314]; benzo[a]pyrene [PMID 27901495]; bis(2-ethylhexyl) phthalate [PMID 31163220]; butanal [PMID 26079696]; carmustine [PMID 15980968]; cisplatin [PMID 19561079, 22023808, 27392435]; disodium selenite [PMID 18175754]; ethylparaben [PMID 37690743]; folic acid [PMID 21867686]; lead(0) [PMID 28903495]; pentanal [PMID 26079696]; propanal [PMID 26079696]; silicon dioxide [PMID 25895662]; sunitinib [PMID 31533062]; temozolomide [PMID 31758290]; valproic acid [PMID 25979313, 29154799]; zidovudine [PMID 24292225].
SLC30A3 is in a complex with RORA.